# 6-hydroxynicotinate reductase
EC 1.3.7.1
Class: Oxidoreductases > Acting on the CH-CH group of donors > With an iron-sulfur protein as acceptor
Systematic name: 6-oxo-1,4,5,6-tetrahydronicotinate:ferredoxin oxidoreductase
Also called: 6-oxotetrahydronicotinate dehydrogenase; 6-hydroxynicotinic reductase; HNA reductase; 1,4,5,6-tetrahydro-6-oxonicotinate:ferredoxin oxidoreductase

Reaction:
* 6-oxo-1,4,5,6-tetrahydronicotinate + oxidized ferredoxin = 6-hydroxynicotinate + reduced ferredoxin

Reactions in KEGG:
* 6-Hydroxynicotinate + Reduced ferredoxin <=> 6-Oxo-1,4,5,6-tetrahydronicotinate + Oxidized ferredoxin (R03164)

Substrates:
* 6-oxo-1,4,5,6-tetrahydronicotinate; oxidized ferredoxin

Products:
* 6-hydroxynicotinate; reduced ferredoxin

Pathways:
* Nicotinate and nicotinamide metabolism (map00760)
* Microbial metabolism in diverse environments (map01120)

Orthologs:
* 6-hydroxynicotinate reductase (hnr, K20449)

History:
* EC 1.3.7.1 created 1972

References:
* Holcenberg JS and Tsai L. Nicotinic acid metabolism. IV. Ferredoxin-dependent reduction of 6-hydroxynicotinic acid to 6-oxo-1,4,5,6-tetrahydronicotinic acid. J Biol Chem 244:1204-11 (1969) PMID:5767303
